Pathway: L-methionine biosynthesis via de novo pathway
Organism: Xylella fastidiosa (strain Temecula1 / ATCC 700964)

Class: Amino-acid biosynthesis

Sub-pathway: L-methionine from L-homocysteine (MetE route)
Step 1 of 1: 5-methyltetrahydropteroyltriglutamate--homocysteine methyltransferase, gene metE (PD_1308), UniProt Q87BY8, EC 2.1.1.14
  5-methyltetrahydropteroyltri-L-glutamate + L-homocysteine = tetrahydropteroyltri-L-glutamate + L-methionine [RHEA:21196]
  Cofactors: Zn(2+)
  Function: Catalyzes the transfer of a methyl group from 5-methyltetrahydrofolate to homocysteine resulting in methionine formation.
  Evidence for the pathway: by sequence model
